Organism: Drosophila melanogaster (Fruit fly)

Sub-pathway: xanthine from guanine
Step 1 of 1: Guanine deaminase, gene DhpD, UniProt Q9VMY9, EC 3.5.4.3, 3.5.4.-
  guanine + H2O + H(+) = xanthine + NH4(+) [RHEA:14665] PMID:19567870
  Cofactors: Zn(2+)
  Regulation: Strongly inhibited by p-chloromercuribenzoate (PCMB). Potassium cyanide (KCN) strongly inhibits activity towards 7,8-dihydropterin but has almost no effect on activity towards guanine. Pterin inhibits activity towards guanine but has little effect on activity towards 7,8-dihydropterin.
  Function: Catalyzes the hydrolytic deamination of guanine, producing xanthine and ammonia. Also has 7,8-dihydropterin deaminase activity, which plays a role in synthesis of the red eye pigment aurodrosopterin.
  Evidence for the pathway: curator inference (PMID:19567870)

Pathway: guanine degradation (purine metabolism) in Drosophila melanogaster (Fruit fly).
